cranial skeletal system development enabled by smarca4a Drer
Organism: Danio rerio
Type: Gene Ontology causal activity model

Activities:
1. activity of smarca4a [mutant phenotype: PMID 37102214]
   is causally upstream of or within cranial skeletal system development [mutant phenotype: PMID 37102214]
2. activity of smarca4a [mutant phenotype: PMID 37102214]
   is causally upstream of or within face development [mutant phenotype: PMID 37102214]

Gene products: smarca4a